Myocardial Stunning
Organism: Homo sapiens
Source: DisGeNet, disease

Members (4):
- ATP2A2, NOS2, PLN, TNF